Organism: Sclerotinia sclerotiorum (strain ATCC 18683 / 1980 / Ss-1) (White mold) (Whetzelinia sclerotiorum)

Member: Molybdopterin synthase catalytic subunit, gene cnxH, UniProt A7EVF4, EC 2.8.1.12
  2 [molybdopterin-synthase sulfur-carrier protein]-C-terminal-Gly-aminoethanethioate + cyclic pyranopterin phosphate + H2O = molybdopterin + 2 [molybdopterin-synthase sulfur-carrier protein]-C-terminal Gly-Gly + 2 H(+) [RHEA:26333]
  Location: Cytoplasm
  Evidence for the pathway: by sequence model

Pathway: molybdopterin biosynthesis (cofactor biosynthesis) in Sclerotinia sclerotiorum (strain ATCC 18683 / 1980 / Ss-1) (White mold) (Whetzelinia sclerotiorum).
